MIXL1 (Homo sapiens): relations recorded in Comparative Toxicogenomics Database

MIXL1 is affected by 2,3,7,8-tetrachlorodibenzodioxine [PMID 20106945, 21632981]; aflatoxin B1 [PMID 20106945, 21632981]; all-trans-retinoic acid [PMID 31600526]; aristolochic acid A [PMID 33212167]; azathioprine [PMID 22623647]; benzo[a]pyrene [PMID 15034205, 20106945, 21632981, 27901495]; bisphenol A [PMID 30903817]; cadmium atom [PMID 36321828]; cadmium dichloride [PMID 26314618]; carbamazepine [PMID 25979313]; cyclosporin A [PMID 20106945, 21632981, 25562108]; dicrotophos [PMID 28302478]; disodium selenite [PMID 18175754]; dolutegravir [PMID 34515794]; fonofos [PMID 22847954]; hydrogen peroxide [PMID 23410634]; lead(0) [PMID 37467947]; leflunomide [PMID 28988120]; menadione [PMID 23410634]; parathion [PMID 22847954]; quercetin [PMID 21632981]; quinolin-8-ol [PMID 21632981]; sunitinib [PMID 31533062]; terbufos [PMID 22847954]; tert-butyl hydroperoxide [PMID 23410634].
MIXL1 is affected by triclosan [PMID 30510588]; tris(2-butoxyethyl) phosphate [PMID 29024780]; valproic acid [PMID 25979313].